Reaction catalysed:
- Preferential release of a C-terminal arginine or lysine residue

Swiss-Prot proteins (82 in 74 organisms):
- Ajellomyces dermatitidis (strain ER-3 / ATCC MYA-2586) (Blastomyces dermatitidis): KEX1 (C5GC75)
- Arabidopsis thaliana (Mouse-ear cress): SCPL24 (Q9M099)
- Arthroderma otae (strain ATCC MYA-4605 / CBS 113480) (Microsporum canis): KEX1 (C5FTV7), SCPB (C5FGX1), SCPA (C5FW30)
- Aspergillus clavatus (strain ATCC 1007 / CBS 513.65 / DSM 816 / NCTC 3887 / NRRL 1 / QM 1276 / 107): kex1 (A1CQL5)
- Aspergillus fischeri (strain ATCC 1020 / DSM 3700 / CBS 544.65 / FGSC A1164 / JCM 1740 / NRRL 181 / WB 181) (Neosartorya fischeri): kex1 (A1D3I1)
- Aspergillus fumigatus (strain ATCC MYA-4609 / CBS 101355 / FGSC A1100 / Af293) (Neosartorya fumigata): kex1 (Q4WTK9)
- Aspergillus fumigatus (strain CBS 144.89 / FGSC A1163 / CEA10) (Neosartorya fumigata): kex1 (B0XQ16)
- Aspergillus nidulans (strain FGSC A4 / ATCC 38163 / CBS 112.46 / NRRL 194 / M139) (Emericella nidulans): kex1 (Q5BDJ6)
- Aspergillus niger (strain ATCC MYA-4892 / CBS 513.88 / FGSC A1513): kex1 (A2QPW5)
- Aspergillus oryzae (strain ATCC 42149 / RIB 40) (Yellow koji mold): kex1 (Q2UPI1)
- Aspergillus terreus (strain NIH 2624 / FGSC A1156): kex1 (Q0CCR9)
- Blastomyces gilchristii (strain SLH14081) (Blastomyces dermatitidis): KEX1 (C5JN54)
- Candida albicans (strain SC5314 / ATCC MYA-2876) (Yeast): KEX1 (Q5AFP8)
- Candida albicans (strain WO-1) (Yeast): KEX1 (C4YTG0)
- Candida dubliniensis (strain CD36 / ATCC MYA-646 / CBS 7987 / NCPF 3949 / NRRL Y-17841) (Yeast): KEX1 (B9WJJ7)
- Candida glabrata (strain ATCC 2001 / BCRC 20586 / JCM 3761 / NBRC 0622 / NRRL Y-65 / CBS 138) (Yeast) (Nakaseomyces glabratus): KEX1 (Q6FTM9)
- Candida tropicalis (strain ATCC MYA-3404 / T1) (Yeast): KEX1 (C5MFP8)
- Chaetomium globosum (strain ATCC 6205 / CBS 148.51 / DSM 1962 / NBRC 6347 / NRRL 1970) (Soil fungus): KEX1 (Q2GYB7)
- Clavispora lusitaniae (strain ATCC 42720) (Yeast) (Candida lusitaniae): KEX1 (C4Y8B4)
- Coccidioides posadasii (strain C735) (Valley fever fungus): KEX1 (C5P635)
- Coccidioides posadasii (strain RMSCC 757 / Silveira) (Valley fever fungus): KEX1 (E9CS37)
- Colletotrichum graminicola (strain M1.001 / M2 / FGSC 10212) (Maize anthracnose fungus) (Glomerella graminicola): KEX1 (E3QDT3)
- Coprinopsis cinerea (strain Okayama-7 / 130 / ATCC MYA-4618 / FGSC 9003) (Inky cap fungus) (Hormographiella aspergillata): KEX1 (A8NYP0)
- Cryptococcus gattii serotype B (strain WM276 / ATCC MYA-4071) (Filobasidiella gattii) (Cryptococcus bacillisporus): KEX1 (E6R6G5)
- Debaryomyces hansenii (strain ATCC 36239 / CBS 767 / BCRC 21394 / JCM 1990 / NBRC 0083 / IGC 2968) (Yeast) (Torulaspora hansenii): KEX1 (B5RUL7)
- Eremothecium gossypii (strain ATCC 10895 / CBS 109.51 / FGSC 9923 / NRRL Y-1056) (Yeast) (Ashbya gossypii): KEX1 (Q752M5)
- Fusarium vanettenii (strain ATCC MYA-4622 / CBS 123669 / FGSC 9596 / NRRL 45880 / 77-13-4) (Fusarium solani subsp. pisi): KEX1 (C7YRS6)
- Histoplasma mississippiense (Darling's disease fungus): KEX1 (A6QX86)
- Hordeum vulgare (Barley): CXP (P55747), CXP (P55748), CXP (P52711), CBP2 (P08818)
- Kluyveromyces lactis (strain ATCC 8585 / CBS 2359 / DSM 70799 / NBRC 1267 / NRRL Y-1140 / WM37) (Yeast) (Candida sphaerica): KEX1 (Q6CKK4)
- Komagataella pastoris (Yeast) (Pichia pastoris): KEX1 (O74702)
- Komagataella phaffii (strain GS115 / ATCC 20864) (Yeast) (Pichia pastoris): KEX1 (C4QZV7)
- Lachancea thermotolerans (strain ATCC 56472 / CBS 6340 / NRRL Y-8284) (Yeast) (Kluyveromyces thermotolerans): KEX1 (C5DLM9)
- Leptosphaeria maculans (strain JN3 / isolate v23.1.3 / race Av1-4-5-6-7-8) (Blackleg fungus) (Phoma lingam): KEX1 (E5R540)
- Lodderomyces elongisporus (strain ATCC 11503 / CBS 2605 / JCM 1781 / NBRC 1676 / NRRL YB-4239) (Yeast) (Saccharomyces elongisporus): KEX1 (A5E751)
- Metarhizium acridum (strain CQMa 102): KEX1 (E9E1Z2)
- Metarhizium robertsii (strain ARSEF 23 / ATCC MYA-3075) (Metarhizium anisopliae (strain ARSEF 23)): KEX1 (E9ESM3)
- Meyerozyma guilliermondii (strain ATCC 6260 / CBS 566 / DSM 6381 / JCM 1539 / NBRC 10279 / NRRL Y-324) (Yeast) (Candida guilliermondii): KEX1 (A5DAT0)
- Mycosarcoma maydis (Corn smut fungus) (Ustilago maydis): KEX1 (Q4P8U8)
- Neurospora crassa (strain ATCC 24698 / 74-OR23-1A / CBS 708.71 / DSM 1257 / FGSC 987): kex1 (Q1K722)
- Ogataea parapolymorpha (strain ATCC 26012 / BCRC 20466 / JCM 22074 / NRRL Y-7560 / DL-1) (Yeast) (Hansenula polymorpha): KEX1 (E7R7R2)
- Paracoccidioides brasiliensis (strain Pb03): KEX1 (C0SGJ2)
- Paracoccidioides brasiliensis (strain Pb18): KEX1 (C1G2I2)
- Paracoccidioides lutzii (strain ATCC MYA-826 / Pb01) (Paracoccidioides brasiliensis): KEX1 (C1GP85)
- Parastagonospora nodorum (strain SN15 / ATCC MYA-4574 / FGSC 10173) (Glume blotch fungus) (Phaeosphaeria nodorum): KEX1 (Q0USX0)
- Penicillium janthinellum (Penicillium vitale): P34946
- Penicillium rubens (strain ATCC 28089 / DSM 1075 / NRRL 1951 / Wisconsin 54-1255) (Penicillium chrysogenum): kex1 (B6H7A4)
- Phytophthora infestans (strain T30-4) (Potato late blight agent): KEX1 (D0MVS1)
- Podospora anserina (strain S / ATCC MYA-4624 / DSM 980 / FGSC 10383) (Pleurage anserina): KEX1 (B2B762)
- Puccinia graminis f. sp. tritici (strain CRL 75-36-700-3 / race SCCL) (Black stem rust fungus): KEX1 (E3L8A5)
- Pyrenophora tritici-repentis (strain Pt-1C-BFP) (Wheat tan spot fungus) (Drechslera tritici-repentis): kex1 (B2W340)
- Pyricularia oryzae (strain 70-15 / ATCC MYA-4617 / FGSC 8958) (Rice blast fungus) (Magnaporthe oryzae): KEX1 (A4RE47)
- Saccharomyces cerevisiae (strain ATCC 204508 / S288c) (Baker's yeast): KEX1 (P09620)
- Saccharomyces cerevisiae (strain FostersO) (Baker's yeast): KEX1 (E7NHF8)
- Saccharomyces cerevisiae (strain JAY291) (Baker's yeast): KEX1 (C7GWZ2)
- Saccharomyces cerevisiae (strain Lalvin EC1118 / Prise de mousse) (Baker's yeast): KEX1 (C8Z852)
- Schizosaccharomyces japonicus (strain yFS275 / FY16936) (Fission yeast): kex1 (B6K7U7)
- Schizosaccharomyces pombe (strain 972 / ATCC 24843) (Fission yeast): kex1 (O60123)
- Sclerotinia sclerotiorum (strain ATCC 18683 / 1980 / Ss-1) (White mold) (Whetzelinia sclerotiorum): kex1 (A7EYY7)
- Sordaria macrospora (strain ATCC MYA-333 / DSM 997 / K(L3346) / K-hell): KEX1 (D1ZEM2)
- Talaromyces marneffei (strain ATCC 18224 / CBS 334.59 / QM 7333) (Penicillium marneffei): kex1 (B6QQZ9)
- Talaromyces stipitatus (strain ATCC 10500 / CBS 375.48 / QM 6759 / NRRL 1006) (Penicillium stipitatum): kex1 (B8M719)
- Trichophyton equinum (Horse ringworm fungus): SCPA (A7UKV5)
- Trichophyton mentagrophytes (strain ATCC MYA-4681 / CBS 112371) (Arthroderma benhamiae): KEX1 (D4B5L8), SCPA (D4AIF1), SCPB (D4AP52)
- Trichophyton rubrum (Athlete's foot fungus) (Epidermophyton rubrum): SCPB (Q5J6J2), SCPA (Q5J6J1)
- Trichophyton tonsurans (Scalp ringworm fungus): SCPA (B6V867)
- Trichophyton verrucosum (strain HKI 0517): SCPA (D4DD24)
- Triticum aestivum (Wheat): CBP2 (P08819)
- Tuber melanosporum (strain Mel28) (Perigord black truffle): KEX1 (D5G4B1)
- Uncinocarpus reesii (strain UAMH 1704) (Gymnoascus siglerae): KEX1 (C4JTD3)
- Vanderwaltozyma polyspora (strain ATCC 22028 / DSM 70294 / BCRC 21397 / CBS 2163 / NBRC 10782 / NRRL Y-8283 / UCD 57-17) (Kluyveromyces polysporus): KEX1 (A7TLB3)
- Verticillium alfalfae (strain VaMs.102 / ATCC MYA-4576 / FGSC 10136) (Verticillium wilt of alfalfa) (Verticillium albo-atrum): KEX1 (C9S688)
- Yarrowia lipolytica (strain CLIB 122 / E 150) (Yeast) (Candida lipolytica): KEX1 (Q6CFP3)
- Zygosaccharomyces rouxii (Yeast) (Saccharomyces rouxii): KEX1 (C5DT72)

This is EC 3.4.16.6, carboxypeptidase D.
Other names: carboxypeptidase KEX1; carboxypeptidase S1
Class: Hydrolases (EC 3.-.-.-) > Acting on peptide bonds (peptidases) (EC 3.4.-.-) > Serine-type carboxypeptidases (EC 3.4.16.-)
Comments:
- Carboxypeptidases of broad specificity with optimum pH 4.5-6.0, inhibited by the action of diisopropyl fluorophosphate, and sensitive to thiol-blocking reagents.
- Belongs to peptidase family S10.
- Formerly EC 3.4.12.1, EC 3.4.12.12, EC 3.4.16.1, EC 3.4.16.3 and EC 3.4.21.13.
